3,4',4'-trihydroxy-4-keto-beta,beta-carotene (cpd34160) in ModelSEED biochemistry

formula C40H54O4, charge 0, mass 598.864; SMILES CC1=C(/C=C/C(C)=C/C=C/C(C)=C/C=C/C=C(C)/C=C/C=C(C)/C=C/C2C(C)C(=O)C(=O)CC2(C)C)C(C)(C)CCC1(O)O; InChIKey RSMHZJZPQWNCJV-ROKXECAJSA-N

Synonyms: 3,4',4'-trihydroxyechinenone

MetaCyc CPD-20429

Formed in:
- O2 + Donor-H2 + 3,4'-dihydroxy-4-keto-beta,beta-carotene <=> H2O + Acceptor + 3,4',4'-trihydroxy-4-keto-beta,beta-carotene (rxn45952)
Consumed in:
- 3,4',4'-trihydroxy-4-keto-beta,beta-carotene => H2O + Adonirubin (rxn42770)